Organism: Homo sapiens
Source: miRTarBase
Content: experimentally tested microRNA to target interactions; genes are those of the organism named

Weak evidence from HITS-CLIP, PMID 19536157 (9):
- AP3B1 (adaptor related protein complex 3 subunit beta 1)
- BCAS2 (BCAS2 pre-mRNA processing factor)
- CACNB2 (calcium voltage-gated channel auxiliary subunit beta 2)
- CMBL (carboxymethylenebutenolidase homolog)
- DSTYK (dual serine/threonine and tyrosine protein kinase)
- GTF2H5 (general transcription factor IIH subunit 5)
- MIMS1 (mitochondrial inner membrane structural 1)
- ZBED11 (zinc finger BED-type containing 11)
- ZNF799 (zinc finger protein 799)

Weak evidence from HITS-CLIP, PMID 23313552 (5):
CERK, ETS1, GID4, NR4A3, ZFAND1

Weak evidence from HITS-CLIP, PMID 23824327 (20):
ABCC12, ARHGAP1, BPNT2, CCDC39, COG6, CXCR6, EDN1, ESD, FAM13B, FANCF, GPATCH8, GRK3, KLF7, MMAB, P2RY1, PKP1, RHOBTB3, SF3A1, TMEM59, ZSCAN2

Weak evidence from HITS-CLIP, PMID 27418678 (13):
- ASB8 (ankyrin repeat and SOCS box containing 8)
- C2orf15 (chromosome 2 open reading frame 15)
- EOGT (EGF domain specific O-linked N-acetylglucosamine transferase)
- ERVMER34-1 (endogenous retrovirus group MER34 member 1, envelope)
- LPP (LIM domain containing preferred translocation partner in lipoma)
- SEPTIN14 (septin 14)
- SLC43A3 (solute carrier family 43 member 3)
- SNX2 (sorting nexin 2)
- SP110 (SP110 nuclear body protein)
- TMEM245 (transmembrane protein 245)
- TRMT10C (tRNA methyltransferase 10C, mitochondrial RNase P subunit)
- WDR82 (WD repeat domain 82)
- ZEB1 (zinc finger E-box binding homeobox 1)

Weak evidence from PAR-CLIP, PMID 20371350 (7):
ARID1A CORO1C DMD RPLP0 TNFAIP6 ZNF28 ZNF846

Weak evidence from PAR-CLIP, PMID 21572407 (12):
CBX1, EDEM1, FYCO1, GTF2E2, HMGXB4, HNRNPR, IGF2BP1, MAP3K3, MED21, RLIM, SOCS7, ZNF138

Weak evidence from PAR-CLIP, PMID 22012620 (6):
- MYO10 (myosin X)
- STXBP4 (syntaxin binding protein 4)
- TCN2 (transcobalamin 2)
- YIPF6 (Yip1 domain family member 6)
- ZFP14 (ZFP14 zinc finger protein)
- ZNF620 (zinc finger protein 620)

Weak evidence from PAR-CLIP, PMID 22100165 (1):
MOB3B

Weak evidence from PAR-CLIP, PMID 22291592 (1):
- SNAP25 (synaptosome associated protein 25)

Weak evidence from PAR-CLIP, PMID 23446348 (17):
- CASP10 (caspase 10)
- GGCX (gamma-glutamyl carboxylase)
- ESR2 (estrogen receptor 2)
- SLC38A7 (solute carrier family 38 member 7)
- PSMG2 (proteasome assembly chaperone 2)
- ABCG8 (ATP binding cassette subfamily G member 8)
- ZNF366 (zinc finger protein 366)
- KLHL15 (kelch like family member 15)
- NOM1 (nucleolar protein with MIF4G domain 1)
- CD38 (CD38 molecule)
- BZW1 (basic leucine zipper and W2 domains 1)
- SBNO1 (strawberry notch homolog 1)
- SRPX2 (sushi repeat containing protein X-linked 2)
- HMGA2 (high mobility group AT-hook 2)
- PGPEP1 (pyroglutamyl-peptidase I)
- FAM161B (FAM161 centrosomal protein B)
- GDPD1 (glycerophosphodiester phosphodiesterase domain containing 1)

Weak evidence from PAR-CLIP, PMID 23592263 (9):
FOS, SACK1G, ZNF384, RPL30, RGL2, SLC39A9, RASSF8, CALM2, MDM4

Weak evidence from PAR-CLIP, PMID 23708386 (1):
ZNF99

Weak evidence from PAR-CLIP, PMID 24398324 (2):
- CCNT2 (cyclin T2)
- MAPK6 (mitogen-activated protein kinase 6)

Weak evidence from PAR-CLIP, PMID 26701625 (2):
- NEMP2 (nuclear envelope integral membrane protein 2)
- PRR14L (proline rich 14 like)

Weak evidence from qRT-PCR, PMID 24955218 (1):
MYC

microRNA: hsa-miR-19b-2-5p
